Phospholipid metabolism in Nitrosococcus oceani (strain ATCC 19707 / BCRC 17464 / JCM 30415 / NCIMB 11848 / C-107)

Class: Lipid metabolism

Member: Phosphate acyltransferase, gene plsX (Noc_1668), UniProt Q3JAK6, EC 2.3.1.274
  a fatty acyl-[ACP] + phosphate = an acyl phosphate + holo-[ACP] [RHEA:42292]
  Location: Cytoplasm
  Function: Catalyzes the reversible formation of acyl-phosphate (acyl-PO(4)) from acyl-[acyl-carrier-protein] (acyl-ACP). This enzyme utilizes acyl-ACP as fatty acyl donor, but not acyl-CoA.
  Evidence for the pathway: by sequence model
Member: Glycerol-3-phosphate acyltransferase, gene plsY (Noc_0040), UniProt Q3JF14, EC 2.3.1.275
  an acyl phosphate + sn-glycerol 3-phosphate = a 1-acyl-sn-glycero-3-phosphate + phosphate [RHEA:34075]
  Location: Cell inner membrane; Multi-pass membrane protein
  Function: Catalyzes the transfer of an acyl group from acyl-phosphate (acyl-PO(4)) to glycerol-3-phosphate (G3P) to form lysophosphatidic acid (LPA). This enzyme utilizes acyl-phosphate as fatty acyl donor, but not acyl-CoA or acyl-ACP.
  Evidence for the pathway: by sequence model
